EC 3.4.14.10: tripeptidyl-peptidase II (BRENDA) (part 2 of 4)

Ki:
- Ki-value above 5 mM: Met-Met-OH, Asp-Tyr-OH, PhCH2-Val-Nvl-OH, PhCH2OCO-Val-Nvl-OH, CH3-Nl2-Nle-OCH3. Ki-value above 3.0 mM: CH3-Nle-Nle-NHCH3, PhCH2-Nle-Nle-NHCH3, PhCH2OCO-Val-Nle-O(CH2)3CH3. Ki-value above 0.5 mM: CH3CO-Val-Nvl-OH; Rattus norvegicus [Ganellin 2000]
- 0.000007 mM for butabindide; Rattus norvegicus [Ganellin 2005]
- 0.000011 mM for butabindide (wild type enzyme, using 0.2 mM of substrate L-Ala-L-Ala-L-Phe-p-nitroanilide, in 100 mM potassium phosphate buffer, pH 7.5, containing 2 mM dithiothreitol, and 15% glycerol, at 37°C); Mus musculus [Lindas 2008]
- 0.000015 mM for butabindide (wild type enzyme, using 0.02 mM of substrate L-Ala-L-Ala-L-Phe-p-nitroanilide, in 100 mM potassium phosphate buffer, pH 7.5, containing 2 mM dithiothreitol, and 15% glycerol, at 37°C); Mus musculus [Lindas 2008]
- 0.00008 mM for aminobutyryl-Pro-n-butylamide; Rattus norvegicus [Ganellin 2005]
- 0.0001 mM for butabindide (pH 7.5, 37°C); Drosophila melanogaster [Renn 1998]
- 0.00014 mM for (2S)-aminobutyryl-4-cis-benzyl-L-proline n-butylamide; Rattus norvegicus [Ganellin 2005]
- 0.00021 mM for butabindide; Arabidopsis sp. [Book 2005]
- 0.00032 mM for (2S)-aminobutyryl-(4S)-fluoro-L-proline n-butylamide; Rattus norvegicus [Ganellin 2005]
- 0.001 mM for Ile-Pro-Ile-OH; Rattus norvegicus [Ganellin 2000]
- 0.001 mM for L-Val-L-Leu-L-Arg-L-Arg-L-Ala-L-Ser-L-Val-L-Ala (wild type enzyme, in 100 mM potassium phosphate buffer, pH 7.5, containing 2 mM dithiothreitol, and 15% glycerol, at 37°C); Mus musculus [Lindas 2008]
- 0.003 mM for Ala-Pro-Ala-OH; Rattus norvegicus [Ganellin 2000]
- 0.003 mM for Val-Nvl-NH(CH2)3CH3; Rattus norvegicus [Ganellin 2000]
- 0.006 mM for azetepane; Rattus norvegicus [Ganellin 2005]
- 0.009 mM for Nle-Nle-NHCH3; Rattus norvegicus [Ganellin 2000]
- 0.0094 mM for aminobutyryl-Phe-n-butylamide; Rattus norvegicus [Ganellin 2005]
- 0.01 mM for Arg-Arg-Ala (pH 7.5, 37°C); Homo sapiens [Tomkinson 2000]
- 0.01 mM for Ser-Val-Ala (pH 7.5, 37°C); Homo sapiens [Tomkinson 2000]
- 0.011 mM for Val-TyrNHCH3; Rattus norvegicus [Ganellin 2000]
- 0.012 mM for piperidine; Rattus norvegicus [Ganellin 2005]
- 0.014 mM for Ala-Ala-Ala-OH; Rattus norvegicus [Ganellin 2000]
- 0.014 mM for Val-Nle-NH(CH2)3Ph; Rattus norvegicus [Ganellin 2000]
- 0.02 mM for azetidine; Rattus norvegicus [Ganellin 2005]
- 0.02 mM for Gly-Trp-Met-OH; Rattus norvegicus [Ganellin 2000]
- 0.02 mM for Val-Phe-NH(CH2)3CH3; Rattus norvegicus [Ganellin 2000]
- 0.022 mM for Val-Phe-NHCH3; Rattus norvegicus [Ganellin 2000]
- 0.028 mM for Val-Nvl-NH(CH2)3CH3; Rattus norvegicus [Ganellin 2000]
- 0.029 mM for Gly-Val-Phe-OH; Rattus norvegicus [Ganellin 2000]
- 0.029 mM for Val-Nle-NH(CH2)3Ph; Rattus norvegicus [Ganellin 2000]
- 0.029 mM for Val-phenylglycine-OH; Rattus norvegicus [Ganellin 2000]
- 0.033-0.086 mM for 2-amino-3-methyl-N-(3-phenyl-propyl)-butyramide; Rattus norvegicus [Ganellin 2000]
- 0.035 mM for pipecolinic acid; Rattus norvegicus [Ganellin 2005]
- 0.046 mM for Val-Val-NHCH3; Rattus norvegicus [Ganellin 2000]
- 0.05 mM for Asp-Tyr-Met-OH; Rattus norvegicus [Ganellin 2000]
- 0.057 mM for Val-(S)-cyclohexylalanyl-NH(CH2)3CH3; Rattus norvegicus [Ganellin 2000]
- 0.06 mM for Val-(beta-naphthyl)Ala-OH; Rattus norvegicus [Ganellin 2000]
- 0.066 mM for Val-Nle-NHCH3; Rattus norvegicus [Ganellin 2000]
- 0.08 mM for 2-amino-N-benzyl-3-methyl-butyramide; Rattus norvegicus [Ganellin 2000]
- 0.11 mM for Gly-Gly-Phe-OH; Rattus norvegicus [Ganellin 2000]
- 0.114 mM for 2-amino-3-methyl-N-phenethyl-butyramide; Rattus norvegicus [Ganellin 2000]
- 0.114 mM for Ala-Ala-Pro-Ala-OH; Rattus norvegicus [Ganellin 2000]
- 0.14 mM for butabindide (mutant enzyme E331Q, in 100 mM potassium phosphate buffer, pH 7.5, containing 2 mM dithiothreitol, and 15% glycerol, at 37°C); Mus musculus [Lindas 2008]
- 0.21 mM for Val-(4-PhCH2O)Phe-OH; Rattus norvegicus [Ganellin 2000]
- 0.23 mM for Val-Phe-O(CH2)3CH3; Rattus norvegicus [Ganellin 2000]
- 0.26 mM for Val-Phe-OCH3; Rattus norvegicus [Ganellin 2000]
- 0.29 mM for Val-Nle-O(CH2)3CH3; Rattus norvegicus [Ganellin 2000]
- 0.35 mM for Val-Phe-OH; Rattus norvegicus [Ganellin 2000]
- 0.43 mM for Val-Nvl-OH; Rattus norvegicus [Ganellin 2000]
- 0.47 mM for Gly-Trp-OH; Rattus norvegicus [Ganellin 2000]
- 0.57 mM for 2-(2-amino-3-methyl-butyrylamino)-4-phenyl-butyric acid; Rattus norvegicus [Ganellin 2000]
- 0.6 mM for Val-phenylglycine-OH; Rattus norvegicus [Ganellin 2000]
- 0.65 mM for Gly-Trp-OH; Rattus norvegicus [Ganellin 2000]
- 0.857 mM for Val-Tyr-OH; Rattus norvegicus [Ganellin 2000]
- 0.86 mM for Val-Nle-OH; Rattus norvegicus [Ganellin 2000]
- 1 mM for (2S)-2-[[(2S)-2-aminobutanoyl]amino]pentanoic acid; Rattus norvegicus [Ganellin 2000]
- 1.14 mM for Ala-Phe-OH; Rattus norvegicus [Ganellin 2000]
- 1.4 mM for Ala-Pro-OH; Rattus norvegicus [Ganellin 2000]
- 1.43 mM for Nle-Nle-OH; Rattus norvegicus [Ganellin 2000]
- 1.66 mM for Val-Val-OH; Rattus norvegicus [Ganellin 2000]
- 1.67 mM for (2S)-2-[[(2S)-2-aminobutanoyl]amino]butanoic acid; Rattus norvegicus [Ganellin 2000]
- 1.67 mM for Val-Val-OH; Rattus norvegicus [Ganellin 2000]
- 2 mM for L-Val-L-Leu-L-Arg-L-Arg-L-Ala-L-Ser-L-Val-L-Ala (mutant enzyme E331Q, in 100 mM potassium phosphate buffer, pH 7.5, containing 2 mM dithiothreitol, and 15% glycerol, at 37°C); Mus musculus [Lindas 2008]
- 2 mM for Met-Tyr-OH; Rattus norvegicus [Ganellin 2000]
- 2 mM for Val-Met-OH; Rattus norvegicus [Ganellin 2000]
- 2.1 mM for (S)-valinyl-(S)-phenylalaninol amide; Rattus norvegicus [Ganellin 2000]
- 3 mM for Val-(S)-cyclohexylalanyl-OH; Rattus norvegicus [Ganellin 2000]
- 5 mM for Ala-Ala-OH; Rattus norvegicus [Ganellin 2000]
- 9 mM for Val-Ala-OH; Rattus norvegicus [Ganellin 2000]

IC50:
- 0.00000046 mM for diphenyl [1-([1-[(2S)-2-aminobutanoyl]-2,3-dihydro-1H-indole-2-carbonyl]amino)-3-methylbutyl]phosphonate (pH 7.5, 37°C); Homo sapiens [Wiemhoefer 2015]

KM:
- 0.0036 mM for Ala-Ala-Ala-4-nitroanilide (pH 6.4, 37°C); Drosophila melanogaster [Eklund 2012b]
- 0.008 mM for Ala-Ala-Ala-4-nitroanilide (pH 7.6, 37°C); Mus musculus [Eklund 2012b]
- 0.008 mM for Arg-Arg-Ala-(phospho)Ser-Val-Ala (pH 6.5); Rattus norvegicus [Balöw 1983]
- 0.008 mM for L-Ala-L-Ala-L-Ala 4-nitroanilide (mutant H267A, pH 7.6, 37°C); Mus musculus [Eklund 2012b]
- 0.009 mM for Ala-Ala-Ala-4-nitroanilide (pH 6.4, 37°C); Mus musculus [Eklund 2012b]
- 0.009 mM for L-Ala-L-Ala-L-Ala 4-nitroanilide (mutant H267A, pH 6.4, 37°C); Mus musculus [Eklund 2012b]
- 0.01 mM for Ala-Ala-Ala-4-nitroanilide (pH 6.8, 37°C); Mus musculus [Eklund 2012b]
- 0.01 mM for Ala-Ala-Ala-4-nitroanilide (pH 7.6, 37°C); Drosophila melanogaster, Homo sapiens [Eklund 2012b]
- 0.01 mM for Ala-Ala-Ala-4-nitroanilide (pH 7.9, 37°C); Mus musculus [Eklund 2012b]
- 0.01 mM for L-Ala-L-Ala-L-Ala 4-nitroanilide (mutant H267A, pH 6.8, 37°C); Mus musculus [Eklund 2012b]
- 0.01 mM for L-Ala-L-Ala-L-Ala 4-nitroanilide (mutant H267A, pH 7.9, 37°C); Mus musculus [Eklund 2012b]
- 0.01 mM for L-Ala-L-Ala-L-Ala 4-nitroanilide (wild-type, pH 7.6, 37°C); Drosophila melanogaster [Eklund 2012b]
- 0.0106 mM for L-Ala-L-Ala-L-Ala 4-nitroanilide (pH 7.6, 37°C); Homo sapiens [Eklund 2012b]
- 0.012 mM for Ala-Ala-Ala-4-nitroanilide (pH 6.8, 37°C); Homo sapiens [Eklund 2012b]
- 0.012 mM for Ala-Ala-Phe-4-nitroanilide (pH 8.3, 37°C); Drosophila melanogaster, Homo sapiens [Eklund 2012b]
- 0.012 mM for L-Ala-L-Ala-L-Ala 4-nitroanilide (pH 6.8, 37°C); Homo sapiens [Eklund 2012b]
- 0.013 mM for Ala-Ala-Ala-4-nitroanilide (pH 6.4, 37°C); Homo sapiens [Eklund 2012b]
- 0.013 mM for Ala-Ala-Ala-4-nitroanilide (pH 7.9, 37°C); Drosophila melanogaster [Eklund 2012b]
- 0.013 mM for Arg-Arg-Ala-(phospho)Ser-Val-Ala; Homo sapiens [Balöw 1986]
- 0.013 mM for L-Ala-L-Ala-L-Ala 4-nitroanilide (pH 6.4, 37°C); Homo sapiens [Eklund 2012b]
- 0.013 mM for L-Ala-L-Ala-L-Ala 4-nitroanilide (wild-type, pH 7.9, 37°C); Drosophila melanogaster [Eklund 2012b]
- 0.013 mM for L-Ala-L-Ala-L-Phe-p-nitroanilide (wild type enzyme, in 100 mM potassium phosphate buffer, pH 7.5, containing 2 mM dithiothreitol, and 15% glycerol, at 37°C); Mus musculus [Lindas 2008]
- 0.014 mM for Ala-Ala-Ala-4-nitroanilide (pH 8.3, 37°C); Mus musculus [Eklund 2012b]
- 0.014 mM for L-Ala-L-Ala-L-Ala 4-nitroanilide (mutant H267A, pH 8.3, 37°C); Mus musculus [Eklund 2012b]
- 0.015 mM for Ala-Ala-Ala-4-nitroanilide (pH 6.8, 37°C); Drosophila melanogaster [Eklund 2012b]
- 0.015 mM for Arg-Arg-Ala-(phospho)Ser-Val-Ala (pH 7.5); Rattus norvegicus [Balöw 1983]
- 0.015 mM for L-Ala-L-Ala-L-Ala 4-nitroanilide (wild-type, pH 6.8, 37°C); Drosophila melanogaster [Eklund 2012b]
- 0.016 mM for Ala-Ala-Phe 4-methylcoumarin 7-amide; Homo sapiens [Balöw 1986]
- 0.017 mM for Ala-Ala-Ala-4-nitroanilide (pH 7.9, 37°C); Homo sapiens [Eklund 2012b]
- 0.017 mM for Ala-Ala-Phe-4-nitroanilide (pH 6.8, 37°C); Mus musculus [Eklund 2012b]
- 0.017 mM for L-Ala-L-Ala-L-Ala 4-nitroanilide (pH 7.9, 37°C); Homo sapiens [Eklund 2012b]
- 0.017 mM for L-Ala-L-Ala-L-Phe 4-nitroanilide (mutant H267A, pH 6.8, 37°C); Mus musculus [Eklund 2012b]
- 0.02 mM for Ala-Ala-Phe-p-nitroanilide (pH 7.5, 37°C); Homo sapiens [Tomkinson 2000]
- 0.024 mM for Ala-Ala-Ala-4-nitroanilide (pH 8.3, 37°C); Homo sapiens [Eklund 2012b]
- 0.024 mM for Ala-Ala-Phe-4-nitroanilide (pH 6.4, 37°C); Mus musculus [Eklund 2012b]
- 0.024 mM for L-Ala-L-Ala-L-Ala 4-nitroanilide (pH 8.3, 37°C); Homo sapiens [Eklund 2012b]
- 0.024 mM for L-Ala-L-Ala-L-Phe 4-nitroanilide (mutant H267A, pH 6.4, 37°C); Mus musculus [Eklund 2012b]
- 0.028 mM for Ala-Ala-Phe-4-nitroanilide (pH 7.6, 37°C); Mus musculus [Eklund 2012b]
- 0.028 mM for L-Ala-L-Ala-L-Phe 4-nitroanilide (mutant H267A, pH 7.6, 37°C); Mus musculus [Eklund 2012b]
- 0.03 mM for Ala-Ala-Ala-4-nitroanilide (pH 8.3, 37°C); Drosophila melanogaster [Eklund 2012b]
- 0.03 mM for Ala-Ala-Phe-4-nitroanilide (pH 6.8, 37°C); Homo sapiens [Eklund 2012b]
- 0.03 mM for L-Ala-L-Ala-L-Ala 4-nitroanilide (wild-type, pH 8.3, 37°C); Drosophila melanogaster [Eklund 2012b]
- 0.03 mM for L-Ala-L-Ala-L-Phe 4-nitroanilide (pH 6.8, 37°C); Homo sapiens [Eklund 2012b]
- 0.036 mM for L-Ala-L-Ala-L-Ala 4-nitroanilide (wild-type, pH 6.4, 37°C); Drosophila melanogaster [Eklund 2012b]
- 0.037 mM for Ala-Ala-Phe-4-nitroanilide (pH 7.9, 37°C); Mus musculus [Eklund 2012b]
- 0.037 mM for L-Ala-L-Ala-L-Phe 4-nitroanilide (mutant H267A, pH 7.9, 37°C); Mus musculus [Eklund 2012b]
- 0.039 mM for Ala-Ala-Ala-4-nitroanilide (pH 7.0, 37°C, mutant D387G); Drosophila melanogaster [Eklund 2012b]
- 0.039 mM for L-Ala-L-Ala-L-Ala 4-nitroanilide (mutant D387G, pH 7.6, 37°C); Drosophila melanogaster [Eklund 2012b]
- 0.042 mM for Ala-Ala-Phe-4-nitroanilide (pH 6.4, 37°C); Homo sapiens [Eklund 2012b]
- 0.042 mM for L-Ala-L-Ala-L-Phe 4-nitroanilide (pH 6.4, 37°C); Homo sapiens [Eklund 2012b]
- 0.05 mM for Ala-Ala-Ala-4-nitroanilide (pH 6.2, 37°C, mutant H267A); Mus musculus [Eklund 2012b]
- 0.05 mM for Ala-Ala-Ala-4-nitroanilide (pH 6.7, 37°C, mutant D387G); Drosophila melanogaster [Eklund 2012b]
- 0.05 mM for Ala-Ala-Ala-4-nitroanilide (pH 6.7, 37°C, mutant H267A); Mus musculus [Eklund 2012b]
- 0.05 mM for Ala-Ala-Phe-4-nitroanilide (pH 7.6, 37°C); Homo sapiens [Eklund 2012b]
- 0.05 mM for L-Ala-L-Ala-L-Ala 4-nitroanilide (mutant D387G, pH 6.8, 37°C); Drosophila melanogaster [Eklund 2012b]
- 0.05 mM for L-Ala-L-Ala-L-Ala 4-nitroanilide (wild-type, pH 6.4, 37°C); Mus musculus [Eklund 2012b]
- 0.05 mM for L-Ala-L-Ala-L-Ala 4-nitroanilide (wild-type, pH 6.8, 37°C); Mus musculus [Eklund 2012b]
- 0.05 mM for L-Ala-L-Ala-L-Phe 4-nitroanilide (pH 7.6, 37°C); Homo sapiens [Eklund 2012b]
- 0.054 mM for Ala-Ala-Ala-4-nitroanilide (pH 7.0, 37°C, mutant H267A); Mus musculus [Eklund 2012b]
- 0.054 mM for Ala-Ala-Phe-4-nitroanilide (pH 8.3, 37°C); Mus musculus [Eklund 2012b]
- 0.054 mM for L-Ala-L-Ala-L-Ala 4-nitroanilide (wild-type, pH 7.6, 37°C); Mus musculus [Eklund 2012b]
- 0.054 mM for L-Ala-L-Ala-L-Phe 4-nitroanilide (mutant H267A, pH 8.3, 37°C); Mus musculus [Eklund 2012b]
- 0.056 mM for Ala-Ala-Phe-4-nitroanilide (pH 7.0, 37°C, mutant H267A); Mus musculus [Eklund 2012b]
- 0.056 mM for L-Ala-L-Ala-L-Phe 4-nitroanilide (wild-type, pH 7.6, 37°C); Mus musculus [Eklund 2012b]
- 0.057 mM for Ala-Ala-Ala-4-nitroanilide (pH 7.3, 37°C, mutant H267A); Mus musculus [Eklund 2012b]
- 0.057 mM for L-Ala-L-Ala-L-Ala 4-nitroanilide (wild-type, pH 7.9, 37°C); Mus musculus [Eklund 2012b]
- 0.058 mM for Ala-Ala-Phe-4-nitroanilide (pH 7.6, 37°C); Drosophila melanogaster [Eklund 2012b]
- 0.058 mM for L-Ala-L-Ala-L-Phe 4-nitroanilide (wild-type, pH 7.6, 37°C); Drosophila melanogaster [Eklund 2012b]
- 0.06 mM for Ala-Ala-Ala-4-nitroanilide (pH 6.2, 37°C, mutant D387G); Drosophila melanogaster [Eklund 2012b]
- 0.06 mM for Ala-Ala-Ala-4-nitroanilide (pH 7.3, 37°C, mutant D387G); Drosophila melanogaster [Eklund 2012b]
- 0.06 mM for Ala-Ala-Phe-4-nitroanilide (pH 7.9, 37°C); Homo sapiens [Eklund 2012b]
- 0.06 mM for L-Ala-L-Ala-L-Ala 4-nitroanilide (mutant D387G, pH 6.4, 37°C); Drosophila melanogaster [Eklund 2012b]
- 0.06 mM for L-Ala-L-Ala-L-Ala 4-nitroanilide (mutant D387G, pH 7.9, 37°C); Drosophila melanogaster [Eklund 2012b]
- 0.06 mM for L-Ala-L-Ala-L-Phe 4-nitroanilide (pH 7.9, 37°C); Homo sapiens [Eklund 2012b]
- 0.062 mM for Ala-Ala-Ala-4-nitroanilide (pH 7.6, 37°C, mutant H267A); Mus musculus [Eklund 2012b]
- 0.062 mM for Ala-Ala-Phe-4-nitroanilide (pH 7.6, 37°C, mutant H267A); Mus musculus [Eklund 2012b]
- 0.062 mM for L-Ala-L-Ala-L-Ala 4-nitroanilide (wild-type, pH 8.3, 37°C); Mus musculus [Eklund 2012b]
- 0.062 mM for L-Ala-L-Ala-L-Phe 4-nitroanilide (wild-type, pH 8.3, 37°C); Mus musculus [Eklund 2012b]
- 0.07 mM for Ala-Ala-Phe-4-nitroanilide (pH 6.7, 37°C, mutant H267A); Mus musculus [Eklund 2012b]
- 0.07 mM for L-Ala-L-Ala-L-Phe 4-nitroanilide (wild-type, pH 6.8, 37°C); Mus musculus [Eklund 2012b]
- 0.074 mM for Ala-Ala-Phe-4-nitroanilide (pH 7.9, 37°C); Drosophila melanogaster [Eklund 2012b]
- 0.074 mM for L-Ala-L-Ala-L-Phe 4-nitroanilide (wild-type, pH 7.9, 37°C); Drosophila melanogaster [Eklund 2012b]
- 0.09 mM for Ala-Ala-Phe-4-nitroanilide (pH 6.8, 37°C); Drosophila melanogaster [Eklund 2012b]
- 0.09 mM for Ala-Ala-Phe-4-nitroanilide (pH 7.3, 37°C, mutant H267A); Mus musculus [Eklund 2012b]
- 0.09 mM for L-Ala-L-Ala-L-Phe 4-nitroanilide (wild-type, pH 6.8, 37°C); Drosophila melanogaster [Eklund 2012b]
- 0.09 mM for L-Ala-L-Ala-L-Phe 4-nitroanilide (wild-type, pH 7.9, 37°C); Mus musculus [Eklund 2012b]
- 0.1 mM for Ala-Ala-Phe-4-nitroanilide (pH 6.2, 37°C, mutant H267A); Mus musculus [Eklund 2012b]
- 0.1 mM for L-Ala-L-Ala-L-Phe 4-nitroanilide (wild-type, pH 6.4, 37°C); Mus musculus [Eklund 2012b]
- 0.11 mM for Ala-Ala-Phe-4-nitroanilide (pH 7.6, 37°C, mutant D387G); Drosophila melanogaster [Eklund 2012b]
- 0.11 mM for Ala-Ala-Phe-7-amido-4-methylcoumarin; Arabidopsis sp. [Book 2005]
- 0.11 mM for L-Ala-L-Ala-L-Phe 4-nitroanilide (mutant D387G, pH 8.3, 37°C); Drosophila melanogaster [Eklund 2012b]
- 0.12 mM for L-Ala-L-Ala-L-Phe 4-nitroanilide (pH 8.3, 37°C); Homo sapiens [Eklund 2012b]
- 0.12 mM for L-Ala-L-Ala-L-Phe 4-nitroanilide (wild-type, pH 8.3, 37°C); Drosophila melanogaster [Eklund 2012b]
- 0.13 mM for Ala-Ala-Ala-4-nitroanilide (pH 7.6, 37°C, mutant D387G); Drosophila melanogaster [Eklund 2012b]
- 0.13 mM for L-Ala-L-Ala-L-Ala 4-nitroanilide (mutant D387G, pH 8.3, 37°C); Drosophila melanogaster [Eklund 2012b]
- 0.2 mM for Ala-Ala-Phe-4-nitroanilide (pH 6.2, 37°C, mutant D387G); Drosophila melanogaster [Eklund 2012b]
- 0.2 mM for L-Ala-L-Ala-L-Phe 4-nitroanilide (mutant D387G, pH 6.4, 37°C); Drosophila melanogaster [Eklund 2012b]
- 0.21 mM for Ala-Ala-Phe-4-nitroanilide (pH 6.4, 37°C); Drosophila melanogaster [Eklund 2012b]
- 0.21 mM for L-Ala-L-Ala-L-Phe 4-nitroanilide (wild-type, pH 6.4, 37°C); Drosophila melanogaster [Eklund 2012b]
- 0.25 mM for Ala-Ala-Phe-4-nitroanilide (pH 7.0, 37°C, mutant D387G); Drosophila melanogaster [Eklund 2012b]
- 0.25 mM for L-Ala-L-Ala-L-Phe 4-nitroanilide (mutant D387G, pH 7.6, 37°C); Drosophila melanogaster [Eklund 2012b]
- 0.27 mM for Ala-Ala-Phe-4-nitroanilide (pH 7.3, 37°C, mutant D387G); Drosophila melanogaster [Eklund 2012b]
- 0.27 mM for L-Ala-L-Ala-L-Phe 4-nitroanilide (mutant D387G, pH 7.9, 37°C); Drosophila melanogaster [Eklund 2012b]
- 0.3 mM for L-Ala-L-Ala-L-Phe 4-nitroanilide (mutant D387G, pH 6.8, 37°C); Drosophila melanogaster [Eklund 2012b]
- 0.33 mM for Ala-Ala-Phe-4-nitroanilide (pH 6.7, 37°C, mutant D387G); Drosophila melanogaster [Eklund 2012b]
- 0.44 mM for Ala-Ala-Phe-7-amido-4-methylcoumarin (pH 7.5, 30°C, recombinant enzyme); Drosophila sp. (in: flies) [Seyit 2006]
- 0.47 mM for Ala-Ala-Phe-7-amido-4-methylcoumarin (pH 7.5, 30°C, native enzyme); Drosophila sp. (in: flies) [Seyit 2006]
- 0.5 mM for L-Ala-L-Ala-L-Phe 4-nitroanilide (mutant E331Q, pH 7.9, 37°C); Mus musculus [Eklund 2012b]
- 0.6 mM for L-Ala-L-Ala-L-Ala 4-nitroanilide (mutant E331Q, pH 7.9, 37°C); Mus musculus [Eklund 2012b]
- 0.6 mM for L-Ala-L-Ala-L-Phe 4-nitroanilide (mutant E331Q, pH 8.3, 37°C); Mus musculus [Eklund 2012b]
- 0.88 mM for Ala-Ala-Phe-4-nitroanilide (pH 7.5, 37°C, recombinant enzyme); Kitasatospora herbaricolor [Ekino 2018]
- 0.9 mM for L-Ala-L-Ala-L-Phe 4-nitroanilide (mutant E331Q, pH 7.6, 37°C); Mus musculus [Eklund 2012b]
- 1 mM for L-Ala-L-Ala-L-Phe-p-nitroanilide (mutant enzyme E331K, Km above 1.0 mM, in 100 mM potassium phosphate buffer, pH 7.5, containing 2 mM dithiothreitol, and 15% glycerol, at 37°C); Mus musculus [Lindas 2008]
- 1 mM for L-Ala-L-Ala-L-Phe-p-nitroanilide (mutant enzyme E331Q, Km above 1.0 mM, in 100 mM potassium phosphate buffer, pH 7.5, containing 2 mM dithiothreitol, and 15% glycerol, at 37°C); Mus musculus [Lindas 2008]
- 1.19 mM for L-Ala-L-Ala-L-Ala 4-nitroanilide (mutant E331Q, pH 7.6, 37°C); Mus musculus [Eklund 2012b]
- 20 mM for L-Ala-L-Ala-L-Ala 4-nitroanilide (mutant E331Q, pH 6.8, 37°C); Mus musculus [Eklund 2012b]
- 3.3 mM for L-Ala-L-Ala-L-Ala 4-nitroanilide (mutant E331Q, pH 6.4, 37°C); Mus musculus [Eklund 2012b]
- 30 mM for L-Ala-L-Ala-L-Phe 4-nitroanilide (mutant E331Q, pH 6.4, 37°C); Mus musculus [Eklund 2012b]
- 5 mM for L-Ala-L-Ala-L-Ala 4-nitroanilide (mutant E331Q, pH 8.3, 37°C); Mus musculus [Eklund 2012b]
- 6 mM for L-Ala-L-Ala-L-Phe 4-nitroanilide (mutant E331Q, pH 6.8, 37°C); Mus musculus [Eklund 2012b]

kcat:
- 0.25 s-1 for Ala-Ala-Ala-4-nitroanilide (pH 6.2, 37°C, mutant H267A); Mus musculus [Eklund 2012b]
- 0.25 s-1 for L-Ala-L-Ala-L-Ala 4-nitroanilide (mutant H267A, pH 6.4, 37°C); Mus musculus [Eklund 2012b]
- 0.38 s-1 for Ala-Ala-Phe-4-nitroanilide (pH 6.2, 37°C, mutant H267A); Mus musculus [Eklund 2012b]
- 0.38 s-1 for L-Ala-L-Ala-L-Phe 4-nitroanilide (mutant H267A, pH 6.4, 37°C); Mus musculus [Eklund 2012b]
- 0.441 s-1 for Ala-Ala-Phe-4-nitroanilide (pH 7.6, 37°C, mutant H267A); Mus musculus [Eklund 2012b]
- 0.441 s-1 for L-Ala-L-Ala-L-Phe 4-nitroanilide (mutant H267A, pH 8.3, 37°C); Mus musculus [Eklund 2012b]
- 0.509 s-1 for Ala-Ala-Ala-4-nitroanilide (pH 6.7, 37°C, mutant H267A); Mus musculus [Eklund 2012b]
- 0.509 s-1 for L-Ala-L-Ala-L-Ala 4-nitroanilide (mutant H267A, pH 6.8, 37°C); Mus musculus [Eklund 2012b]
- 0.58 s-1 for Ala-Ala-Ala-4-nitroanilide (pH 7.0, 37°C, mutant H267A); Mus musculus [Eklund 2012b]
- 0.58 s-1 for L-Ala-L-Ala-L-Ala 4-nitroanilide (mutant H267A, pH 7.6, 37°C); Mus musculus [Eklund 2012b]
- 0.74 s-1 for Ala-Ala-Ala-4-nitroanilide (pH 7.6, 37°C, mutant D387G); Drosophila melanogaster [Eklund 2012b]
- 0.74 s-1 for L-Ala-L-Ala-L-Ala 4-nitroanilide (mutant D387G, pH 8.3, 37°C); Drosophila melanogaster [Eklund 2012b]
- 0.857 s-1 for Ala-Ala-Ala-4-nitroanilide (pH 7.6, 37°C, mutant H267A); Mus musculus [Eklund 2012b]
- 0.857 s-1 for L-Ala-L-Ala-L-Ala 4-nitroanilide (mutant H267A, pH 8.3, 37°C); Mus musculus [Eklund 2012b]
- 0.86 s-1 for Ala-Ala-Phe-4-nitroanilide (pH 7.3, 37°C, mutant H267A); Mus musculus [Eklund 2012b]
- 0.86 s-1 for L-Ala-L-Ala-L-Phe 4-nitroanilide (mutant H267A, pH 7.9, 37°C); Mus musculus [Eklund 2012b]
- 0.9 s-1 for Ala-Ala-Phe-4-nitroanilide (pH 6.7, 37°C, mutant H267A); Mus musculus [Eklund 2012b]
- 0.9 s-1 for Ala-Ala-Phe-4-nitroanilide (pH 7.0, 37°C, mutant H267A); Mus musculus [Eklund 2012b]
- 0.9 s-1 for L-Ala-L-Ala-L-Phe 4-nitroanilide (mutant H267A, pH 6.8, 37°C); Mus musculus [Eklund 2012b]
- 0.9 s-1 for L-Ala-L-Ala-L-Phe 4-nitroanilide (mutant H267A, pH 7.6, 37°C); Mus musculus [Eklund 2012b]
- 1 s-1 for Ala-Ala-Phe-4-nitroanilide (pH 7.6, 37°C, mutant D387G); Drosophila melanogaster [Eklund 2012b]
- 1 s-1 for L-Ala-L-Ala-L-Phe 4-nitroanilide (mutant D387G, pH 8.3, 37°C); Drosophila melanogaster [Eklund 2012b]
- 1.12 s-1 for Ala-Ala-Ala-4-nitroanilide (pH 7.3, 37°C, mutant H267A); Mus musculus [Eklund 2012b]
- 1.12 s-1 for L-Ala-L-Ala-L-Ala 4-nitroanilide (mutant H267A, pH 7.9, 37°C); Mus musculus [Eklund 2012b]
- 1.29 s-1 for Ala-Ala-Ala-4-nitroanilide (pH 7.3, 37°C, mutant D387G); Drosophila melanogaster [Eklund 2012b]
- 1.29 s-1 for L-Ala-L-Ala-L-Ala 4-nitroanilide (mutant D387G, pH 7.9, 37°C); Drosophila melanogaster [Eklund 2012b]
- 1.3 s-1 for Ala-Ala-Ala-4-nitroanilide (pH 6.2, 37°C, mutant D387G); Drosophila melanogaster [Eklund 2012b]
- 1.3 s-1 for L-Ala-L-Ala-L-Ala 4-nitroanilide (mutant D387G, pH 6.4, 37°C); Drosophila melanogaster [Eklund 2012b]
- 1.42 s-1 for Ala-Ala-Ala-4-nitroanilide (pH 7.0, 37°C, mutant D387G); Drosophila melanogaster [Eklund 2012b]
- 1.42 s-1 for L-Ala-L-Ala-L-Ala 4-nitroanilide (mutant D387G, pH 7.6, 37°C); Drosophila melanogaster [Eklund 2012b]
- 1.5 s-1 for Ala-Ala-Ala-4-nitroanilide (pH 6.7, 37°C, mutant D387G); Drosophila melanogaster [Eklund 2012b]
- 1.5 s-1 for L-Ala-L-Ala-L-Ala 4-nitroanilide (mutant D387G, pH 6.8, 37°C); Drosophila melanogaster [Eklund 2012b]
- 10 s-1 for Ala-Ala-Phe-4-nitroanilide (pH 6.8, 37°C); Homo sapiens [Eklund 2012b]
- 10 s-1 for L-Ala-L-Ala-L-Ala 4-nitroanilide (mutant E331Q, pH 6.4, 37°C); Mus musculus [Eklund 2012b]
- 10 s-1 for L-Ala-L-Ala-L-Ala 4-nitroanilide (mutant E331Q, pH 8.3, 37°C); Mus musculus [Eklund 2012b]
- 10 s-1 for L-Ala-L-Ala-L-Phe 4-nitroanilide (pH 6.8, 37°C); Homo sapiens [Eklund 2012b]
- 100 s-1 for L-Ala-L-Ala-L-Ala 4-nitroanilide (mutant E331Q, pH 6.8, 37°C); Mus musculus [Eklund 2012b]
- 11 s-1 for Ala-Ala-Ala-4-nitroanilide (pH 6.4, 37°C); Drosophila melanogaster [Eklund 2012b]
- 11 s-1 for L-Ala-L-Ala-L-Ala 4-nitroanilide (mutant E331Q, pH 7.6, 37°C); Mus musculus [Eklund 2012b]
- 11 s-1 for L-Ala-L-Ala-L-Ala 4-nitroanilide (wild-type, pH 6.4, 37°C); Drosophila melanogaster [Eklund 2012b]
- 114 s-1 for Ala-Ala-Phe-4-nitroanilide (pH 7.9, 37°C); Mus musculus [Eklund 2012b]
- 114 s-1 for L-Ala-L-Ala-L-Phe 4-nitroanilide (wild-type, pH 7.9, 37°C); Mus musculus [Eklund 2012b]
- 12 s-1 for Ala-Ala-Ala-4-nitroanilide (pH 7.6, 37°C); Drosophila melanogaster [Eklund 2012b]
- 12 s-1 for Ala-Ala-Ala-4-nitroanilide (pH 8.3, 37°C); Drosophila melanogaster [Eklund 2012b]
- 12 s-1 for L-Ala-L-Ala-L-Ala 4-nitroanilide (wild-type, pH 7.6, 37°C); Drosophila melanogaster [Eklund 2012b]
- 12 s-1 for L-Ala-L-Ala-L-Ala 4-nitroanilide (wild-type, pH 8.3, 37°C); Drosophila melanogaster [Eklund 2012b]
- 125 s-1 for L-Ala-L-Ala-L-Phe 4-nitroanilide (wild-type, pH 8.3, 37°C); Mus musculus [Eklund 2012b]
- 13 s-1 for Ala-Ala-Ala-4-nitroanilide (pH 6.8, 37°C); Drosophila melanogaster [Eklund 2012b]
- 13 s-1 for Ala-Ala-Ala-4-nitroanilide (pH 7.9, 37°C); Drosophila melanogaster [Eklund 2012b]
- 13 s-1 for L-Ala-L-Ala-L-Ala 4-nitroanilide (wild-type, pH 6.8, 37°C); Drosophila melanogaster [Eklund 2012b]
- 13 s-1 for L-Ala-L-Ala-L-Ala 4-nitroanilide (wild-type, pH 7.9, 37°C); Drosophila melanogaster [Eklund 2012b]
- 18 s-1 for L-Ala-L-Ala-L-Phe 4-nitroanilide (mutant E331Q, pH 7.6, 37°C); Mus musculus [Eklund 2012b]
- 19 s-1 for Ala-Ala-Phe-4-nitroanilide (pH 7.9, 37°C); Homo sapiens [Eklund 2012b]
- 19 s-1 for L-Ala-L-Ala-L-Phe 4-nitroanilide (pH 7.9, 37°C); Homo sapiens [Eklund 2012b]
- 2 s-1 for Ala-Ala-Ala-4-nitroanilide (pH 6.4, 37°C); Homo sapiens [Eklund 2012b]
- 2 s-1 for L-Ala-L-Ala-L-Ala 4-nitroanilide (pH 6.4, 37°C); Homo sapiens [Eklund 2012b]
- 21 s-1 for Ala-Ala-Ala-4-nitroanilide (pH 6.4, 37°C); Mus musculus [Eklund 2012b]
- 21 s-1 for Ala-Ala-Phe-4-nitroanilide (pH 8.3, 37°C); Mus musculus [Eklund 2012b]
- 21 s-1 for L-Ala-L-Ala-L-Ala 4-nitroanilide (wild-type, pH 6.4, 37°C); Mus musculus [Eklund 2012b]
- 22 s-1 for Ala-Ala-Phe-4-nitroanilide (pH 7.6, 37°C); Homo sapiens [Eklund 2012b]
- 22 s-1 for L-Ala-L-Ala-L-Phe 4-nitroanilide (pH 7.6, 37°C); Homo sapiens [Eklund 2012b]
- 27 s-1 for Ala-Ala-Ala-4-nitroanilide (pH 6.8, 37°C); Mus musculus [Eklund 2012b]
- 27 s-1 for Ala-Ala-Phe-4-nitroanilide (pH 8.3, 37°C); Homo sapiens [Eklund 2012b]
- 27 s-1 for L-Ala-L-Ala-L-Ala 4-nitroanilide (wild-type, pH 6.8, 37°C); Mus musculus [Eklund 2012b]
- 27 s-1 for L-Ala-L-Ala-L-Phe 4-nitroanilide (pH 8.3, 37°C); Homo sapiens [Eklund 2012b]
- 3 s-1 for Ala-Ala-Phe-4-nitroanilide (pH 7.3, 37°C, mutant D387G); Drosophila melanogaster [Eklund 2012b]
- 3 s-1 for L-Ala-L-Ala-L-Phe 4-nitroanilide (mutant D387G, pH 7.9, 37°C); Drosophila melanogaster [Eklund 2012b]
- 3.1 s-1 for Ala-Ala-Ala-4-nitroanilide (pH 7.6, 37°C); Homo sapiens [Eklund 2012b]
- 3.1 s-1 for L-Ala-L-Ala-L-Ala 4-nitroanilide (pH 7.6, 37°C); Homo sapiens [Eklund 2012b]
- 3.3 s-1 for Ala-Ala-Ala-4-nitroanilide (pH 8.3, 37°C); Homo sapiens [Eklund 2012b]
- 3.3 s-1 for L-Ala-L-Ala-L-Ala 4-nitroanilide (pH 8.3, 37°C); Homo sapiens [Eklund 2012b]
- 30 s-1 for Ala-Ala-Ala-4-nitroanilide (pH 7.6, 37°C); Mus musculus [Eklund 2012b]
- 30 s-1 for L-Ala-L-Ala-L-Ala 4-nitroanilide (wild-type, pH 7.6, 37°C); Mus musculus [Eklund 2012b]
- 33 s-1 for Ala-Ala-Ala-4-nitroanilide (pH 7.9, 37°C); Mus musculus [Eklund 2012b]
- 33 s-1 for Ala-Ala-Ala-4-nitroanilide (pH 8.3, 37°C); Mus musculus [Eklund 2012b]
- 33 s-1 for L-Ala-L-Ala-L-Ala 4-nitroanilide (wild-type, pH 7.9, 37°C); Mus musculus [Eklund 2012b]
- 33 s-1 for L-Ala-L-Ala-L-Ala 4-nitroanilide (wild-type, pH 8.3, 37°C); Mus musculus [Eklund 2012b]
- 38 s-1 for Ala-Ala-Phe-4-nitroanilide (pH 6.4, 37°C); Drosophila melanogaster [Eklund 2012b]
- 38 s-1 for L-Ala-L-Ala-L-Phe 4-nitroanilide (wild-type, pH 6.4, 37°C); Drosophila melanogaster [Eklund 2012b]
- 4 s-1 for Ala-Ala-Ala-4-nitroanilide (pH 6.8, 37°C); Homo sapiens [Eklund 2012b]
- 4 s-1 for L-Ala-L-Ala-L-Ala 4-nitroanilide (pH 6.8, 37°C); Homo sapiens [Eklund 2012b]
- 4 s-1 for L-Ala-L-Ala-L-Phe 4-nitroanilide (mutant E331Q, pH 7.9, 37°C); Mus musculus [Eklund 2012b]
- 4 s-1 for L-Ala-L-Ala-L-Phe 4-nitroanilide (mutant E331Q, pH 8.3, 37°C); Mus musculus [Eklund 2012b]
- 4.2 s-1 for L-Ala-L-Ala-L-Ala 4-nitroanilide (mutant E331Q, pH 7.9, 37°C); Mus musculus [Eklund 2012b]
- 42 s-1 for Ala-Ala-Phe-4-nitroanilide (pH 6.4, 37°C); Mus musculus [Eklund 2012b]
- 42 s-1 for L-Ala-L-Ala-L-Phe 4-nitroanilide (wild-type, pH 6.4, 37°C); Mus musculus [Eklund 2012b]
- 43 s-1 for Ala-Ala-Phe-4-nitroanilide (pH 7.5, 37°C, recombinant enzyme); Kitasatospora herbaricolor [Ekino 2018]
- 5 s-1 for Ala-Ala-Ala-4-nitroanilide (pH 7.9, 37°C); Homo sapiens [Eklund 2012b]
- 5 s-1 for Ala-Ala-Phe-4-nitroanilide (pH 6.2, 37°C, mutant D387G); Drosophila melanogaster [Eklund 2012b]
- 5 s-1 for L-Ala-L-Ala-L-Ala 4-nitroanilide (pH 7.9, 37°C); Homo sapiens [Eklund 2012b]
- 5 s-1 for L-Ala-L-Ala-L-Phe 4-nitroanilide (mutant D387G, pH 6.4, 37°C); Drosophila melanogaster [Eklund 2012b]
- 50 s-1 for Ala-Ala-Phe-4-nitroanilide (pH 6.8, 37°C); Drosophila melanogaster [Eklund 2012b]
- 50 s-1 for L-Ala-L-Ala-L-Phe 4-nitroanilide (wild-type, pH 6.8, 37°C); Drosophila melanogaster [Eklund 2012b]
- 500 s-1 for L-Ala-L-Ala-L-Phe 4-nitroanilide (mutant E331Q, pH 6.4, 37°C); Mus musculus [Eklund 2012b]
- 56.8 s-1 for Ala-Ala-Phe-4-nitroanilide (pH 6.8, 37°C); Mus musculus [Eklund 2012b]
- 57 s-1 for Ala-Ala-Phe-4-nitroanilide (pH 7.6, 37°C); Drosophila melanogaster [Eklund 2012b]
- 57 s-1 for L-Ala-L-Ala-L-Phe 4-nitroanilide (wild-type, pH 7.6, 37°C); Drosophila melanogaster [Eklund 2012b]
- 58.8 s-1 for L-Ala-L-Ala-L-Phe 4-nitroanilide (wild-type, pH 6.8, 37°C); Mus musculus [Eklund 2012b]
- 6 s-1 for Ala-Ala-Phe-4-nitroanilide (pH 7.0, 37°C, mutant D387G); Drosophila melanogaster [Eklund 2012b]
- 6 s-1 for L-Ala-L-Ala-L-Phe 4-nitroanilide (mutant D387G, pH 7.6, 37°C); Drosophila melanogaster [Eklund 2012b]
- 60 s-1 for Ala-Ala-Phe-4-nitroanilide (pH 7.9, 37°C); Drosophila melanogaster [Eklund 2012b]
- 60 s-1 for L-Ala-L-Ala-L-Phe 4-nitroanilide (wild-type, pH 7.9, 37°C); Drosophila melanogaster [Eklund 2012b]
- 65 s-1 for Ala-Ala-Phe-4-nitroanilide (pH 8.3, 37°C); Drosophila melanogaster [Eklund 2012b]
- 65 s-1 for L-Ala-L-Ala-L-Phe 4-nitroanilide (wild-type, pH 8.3, 37°C); Drosophila melanogaster [Eklund 2012b]
- 7.2 s-1 for Ala-Ala-Phe-4-nitroanilide (pH 6.7, 37°C, mutant D387G); Drosophila melanogaster [Eklund 2012b]
- 7.2 s-1 for L-Ala-L-Ala-L-Phe 4-nitroanilide (mutant D387G, pH 6.8, 37°C); Drosophila melanogaster [Eklund 2012b]
- 80 s-1 for L-Ala-L-Ala-L-Phe 4-nitroanilide (mutant E331Q, pH 6.8, 37°C); Mus musculus [Eklund 2012b]
- 9.6 s-1 for Ala-Ala-Phe-4-nitroanilide (pH 6.4, 37°C); Homo sapiens [Eklund 2012b]
- 9.6 s-1 for L-Ala-L-Ala-L-Phe 4-nitroanilide (pH 6.4, 37°C); Homo sapiens [Eklund 2012b]
- 96 s-1 for Ala-Ala-Phe-4-nitroanilide (pH 7.6, 37°C); Mus musculus [Eklund 2012b]
- 96 s-1 for L-Ala-L-Ala-L-Phe 4-nitroanilide (wild-type, pH 7.6, 37°C); Mus musculus [Eklund 2012b]

References:
[Balöw 1983] Balöw, R.M.; Ragnarsson, U.; Zetterquist, Ö. Tripeptidyl aminopeptidase in the extralysosomal fraction of rat liver (1983), J. Biol. Chem., 258, 11622-11628.
[Balöw 1986] Balöw, R.M.; Tomkinson, B.; Ragnarsson, U.; Zetterquist, Ö. Purification, substrate specificity, and classification of tripeptidyl peptidase II (1986), J. Biol. Chem., 261, 2409-2417.
[Tomkinson 2000] Tomkinson, B. Association and dissociation of the tripeptidyl-peptidase II complex as a way of regulating the enzyme activity (2000), Arch. Biochem. Biophys., 376, 275-280.
[Renn 1998] Renn, S.C.; Tomkinson, B.; Taghert, P.H. Characterization and cloning of tripeptidyl peptidase II from the fruit fly, Drosophila melanogaster (1998), J. Biol. Chem., 273, 19173-19182.
[Ganellin 2000] Ganellin, C.R.; Bishop, P.B.; Bambal, R.B.; Chan, S.M.; Law, J.K.; Marabout, B.; Luthra, P.M.; Moore, A.N.; Peschard, O.; Bourgeat, P.; Rose, C.; Vargas, F.; Schwartz, J.C. Inhibitors of tripeptidyl peptidase II. 2. Generation of the first novel lead inhibitor of cholecystokinin-8-inactivating peptidase: a strategy for the design of peptidase inhibitors (2000), J. Med. Chem., 43, 664-674.
[Seyit 2006] Seyit, G.; Rockel, B.; Baumeister, W.; Peters, J. Size matters: the spindle form of the 6 MDA tripeptidylpeptidase II from drosophila melanogaster stabilizes the activated state (2006), J. Biol. Chem., 281, 25723-25733.
[Ganellin 2005] Ganellin, C.R.; Bishop, P.B.; Bambal, R.B.; Chan, S.M.; Leblond, B.; Moore, A.N.; Zhao, L.; Bourgeat, P.; Rose, C.; Vargas, F.; Schwartz, J.C. Inhibitors of tripeptidyl peptidase II. 3. Derivation of butabindide by successive structure optimizations leading to a potential general approach to designing exopeptidase inhibitors (2005), J. Med. Chem., 48, 7333-7342.
[Book 2005] Book, A.J.; Yang, P.; Scalf, M.; Smith, L.M.; Vierstra, R.D. Tripeptidyl peptidase II. An oligomeric protease complex from Arabidopsis (2005), Plant Physiol., 138, 1046-1057.
[Lindas 2008] Lindas, A.C.; Eriksson, S.; Jozsa, E.; Tomkinson, B. Investigation of a role for Glu-331 and Glu-305 in substrate binding of tripeptidyl-peptidase II (2008), Biochim. Biophys. Acta, 1784, 1899-1907.
[Eklund 2012b] Eklund, S.; Lindas, A.C.; Hamnevik, E.; Widersten, M.; Tomkinson, B. Exploring the active site of tripeptidyl-peptidase II through studies of pH dependence of reaction kinetics (2012), Biochim. Biophys. Acta, 1824, 561-570.
[Ekino 2018] Ekino, K.; Yonei, S.; Oyama, H.; Oka, T.; Nomura, Y.; Shin, T. Cloning, purification, and characterization of tripeptidyl peptidase from Streptomyces herbaricolor TY-21 (2018), Appl. Biochem. Biotechnol., 184, 239-252 .
[Wiemhoefer 2015] Wiemhoefer, A.; Stargardt, A.; van der Linden, W.A.; Renner, M.C.; van Kesteren, R.E.; Stap, J.; Raspe, M.A.; Tomkinson, B.; Kessels, H.W.; Ovaa, H.; Overkleeft, H.S.; Florea, B.; Reits, E.A. Tripeptidyl peptidase II mediates levels of nuclear phosphorylated ERK1 and ERK2 (2015), Mol. Cell. Proteomics, 14, 2177-2193 .